General model for basigin promotes the membrane localization of CD98 and activation of B1-integrin
Basigin-mediated redistribution of CD98 promotes cell spreading and tumorigenicity in hepatocellular carcinoma. Bo Wu, et al. J Exp Clin Cancer Res. 2015;34:110. PMC4594993, F6

General model for basigin promotes the membrane localization of CD98 and activation of β1-integrin. Basigin could facilitate the membrane localization of newly synthesized CD98 in the ER (blue arrow). Prototypical CIE cargo proteins enter cells through Arf6-positive endocytic vesicles that either fuse with or mature into Rab5a-positive early endosomes (sorting endosomes), where internalized proteins converge and are sorted for recycling (green arrow) or degradation (red arrow). Basigin and CD98 are internalized by a pathway associated with flotillin-1 and the small G protein Arf6. Thereafter, basigin and CD98 could recycle back to the membrane through the fast recycling pathway (green arrow A) mediated by hook1, Rab22a, microtubules and their own cytoplasmic sequences. Other internalized proteins, including integrins, could recycle through the slow recycling pathway (green arrow B). By promoting the membrane redistribution or translocation of CD98, basigin activates β1 integrins and plays a critical role in liver cancer progression

Possible Homo sapiens genes, matched automatically to the figure's text: HOOK1, RAB22A, RAB11A, ARF6
Possible Mus musculus genes, matched automatically to the figure's text: Hook1, Rab22a, Rab11a, Arf6
